A KEGG ortholog group

Reactions catalysed
- (S)-3-Hydroxy-3-methylglutaryl-CoA + CoA <=> Acetyl-CoA + H2O + Acetoacetyl-CoA (R01978)

Pathways
- Valine, leucine and isoleucine degradation (map00280)
- Butanoate metabolism (map00650)
- Terpenoid backbone biosynthesis (map00900)
- Metabolic pathways (map01100)
- Biosynthesis of secondary metabolites (map01110)
- PPAR signaling pathway (map03320)

Modules
- Ketone body biosynthesis, acetyl-CoA => acetoacetate/3-hydroxybutyrate/acetone (M00088)
- C5 isoprenoid biosynthesis, mevalonate pathway (M00095)
- C5 isoprenoid biosynthesis, mevalonate pathway, archaea (M00849)

Diseases
- HMG-CoA synthase deficiency (H01123)
- Congenital myopathy (H01810)

Functional classification
- Enzymes > 2. Transferases > 2.3  Acyltransferases > 2.3.3  Acyl groups converted into alkyl groups on transfer > 2.3.3.10  this ortholog

Name of this ortholog: hydroxymethylglutaryl-CoA synthase
KEGG ortholog K01641
Symbol: HMGCS
EC: 2.3.3.10

Genes in model organisms
- Homo sapiens (human): HMGCS1, HMGCS2
- Mus musculus (house mouse): Hmgcs2, Hmgcs1
- Drosophila melanogaster (fruit fly): Hmgs
- Caenorhabditis elegans (nematode): hmgs-1
- Saccharomyces cerevisiae (budding yeast): ERG13
- Arabidopsis thaliana (thale cress): HMGS
- Rattus norvegicus (rat): Hmgcs2, Hmgcs1
- Danio rerio (zebrafish): hmgcs1
- Schizosaccharomyces pombe (fission yeast): hcs1
- Oryza sativa japonica (Japanese rice): 4331418, 4346215, 4347614

Cross-references
- COG: COG3425
- GO: 0004421

References
- Montamat F et al. Isolation and characterization of a cDNA encoding Arabidopsis thaliana 3-hydroxy-3-methylglutaryl-coenzyme A synthase. Gene 167:197-201 (1995) PMID:8566777
